Caption: Metabolic pathway of the glycine cleavage enzyme system. This system is a multimeric assembly of four loosely associated proteins known as P protein (GcvP pyridoxal phosphate-containing glycine decarboxylase), H protein (GcvH, lipoic acid-containing carrier), T protein (GcvT, tetrahydrofolate requiring aminomethyltransferase or glycine synthase), and L protein (GcvL, lipoamide dehydrogenase). 3-PGA, 3-phosphoglycerate; N5,N10-mTHF, N5,N10-methylene tetrahydrofolate; C1 pool, pool of compounds containing only one carbon.
Paper: Disruption of the Glycine Cleavage System Enables Sinorhizobium fredii USDA257 To Form Nitrogen-Fixing Nodules on Agronomically Improved North American Soybean Cultivars  . Julio C. Lorio, et al. Appl Environ Microbiol. 2010 Jul;76(13):4185-4193. PMC2897462, F1
Pathway figure: Metabolic pathway of the glycine cleavage enzyme system
